MYL1 (myosin, light chain 1, alkali; skeletal, fast)
Signalling relations curated in SPIKE. Organism: Homo sapiens.

- Member of: ELC (muscle) (family)
- Upstream: DAPK2 activates (+) MYL1 by phosphorylation [Cohen 2001, PMID 11313698]
- Interacts with: ACTA1 (IP) [PMID 16189514]; ACTA2 (IP) [PMID 16189514]